A drug

[Properties]
* Formula: SF6
* Exact mass: 145.9625
* Mol weight: 146.06

[Efficacy]
* Diagnostic aid (ultrasound contrast medium)

Name of this drug: Sulfur hexafluoride (USAN)
KEGG drug D05962
Also called: Lumason (TN); Sonovue (TN)

[Classification]
* Anatomical Therapeutic Chemical (ATC) classification > V VARIOUS > V08 CONTRAST MEDIA > V08D ULTRASOUND CONTRAST MEDIA > V08DA Ultrasound contrast media > V08DA05 Sulfur hexafluoride, phospholipid microspheres
* New drug approvals in the USA [br08319.html] > New molecular entities and new therapeutic biological products
* New drug approvals in Europe [br08329.html] > European public assessment reports (EPAR) authorised medicine

[Comment]
* ATC code: V08DA05
* Product: D05962<US>

[Cross-references]
* CAS: 2551-62-4
* PubChem: 47207620
* ChEBI: 30496
* J-GLOBAL: J95.218D
